Pathway figure: Protein-protein interaction network
Paper: Prospective pathway signaling and prognostic values of MicroRNA-9 in ovarian cancer based on gene expression omnibus (GEO): a bioinformatics analysis. Li Zuo, et al. J Ovarian Res. 2021;14:29. PMC7874475, F9
Candidate Homo sapiens genes, from OCR of the figure and alias matching: ZEB2, CDH11, MTHFD2, FAM13C, ADAMTS3, MAF, PRRX1, FBN1, VCAN, CALD1, SDC2, PXDN, EFEMP1, SFMBT1, SMC2, NCAPH, TGFBI, RAD54B, SMC4, NCAPG, CDC45, NCAPD2, PNPT1

Caption: Protein-protein interaction network. (A): Protein-protein interaction network of hube genes of hsa-miR-9-5p-related DEGs. The red and yellow represent the top 10 Hub genes. The darker the color, the stronger the association with other genes in the PPI network. The lines represent interaction relationship between nodes. DEGs:differentially expressed genes
